LRRC8E (Homo sapiens): relations recorded in Comparative Toxicogenomics Database
Gene-to-gene relations here were derived automatically, often by joining two papers through a shared chemical. They need not mean that one gene acts on the other.

LRRC8E has its expression controlled by NOG [PMID 27188386].
LRRC8E is affected by 17beta-estradiol [PMID 20106945]; 4,4'-sulfonyldiphenol [PMID 31601247]; Delta(9)-tetrahydrocannabinol [PMID 29691375]; Lactic Acid [PMID 30851411]; N(alpha)-methyl-L-tryptophan [PMID 31054353]; S-(1,2-dichlorovinyl)-L-cysteine [PMID 35811015]; aflatoxin B1 [PMID 20106945]; aristolochic acid A [PMID 33212167]; benzo[a]pyrene [PMID 20064835, 20106945, 21632981, 27901495, 30157460]; coumestrol [PMID 19167446]; cyclosporin A [PMID 20106945]; dorsomorphin [PMID 27188386]; entinostat [PMID 26272509, 27188386]; fulvestrant [PMID 31601247]; hydralazine [PMID 17183730]; ivermectin [PMID 32959892]; lipopolysaccharide [PMID 35811015]; menadione [PMID 20044591]; panobinostat [PMID 26272509, 27188386]; paracetamol [PMID 26690555]; silicon dioxide [PMID 25351596]; sodium dodecyl sulfate [PMID 31734321]; temozolomide [PMID 31758290]; trichostatin A [PMID 24935251]; urethane [PMID 28818685].
LRRC8E is affected by valproic acid [PMID 17183730, 24935251, 29154799].